Succinate dehydrogenase (SDH) inhibition leads to oxidative stress
Adverse outcome pathway 534, AOP-Wiki. Short name: SDH inhibition, oxidative stress

Abstract:
Succinate dehydrogenase (SDH) is a key enzyme of mitochondria, organelles that play a crucial role in the production of energy, the metabolic and calcium homeostasis, the control of apoptosis, and the production of reactive oxygen species. A complete inactivation of SDH leads to cancerous pathologies in young adults and in neuroendocrine tumors, SDH genetic inactivation induces an oxidative stress.

Events in order:
1. Molecular initiating event: Succinate dehydrogenase, inhibited [molecular level]
2. Key event: Decrease, Coupling of oxidative phosphorylation [cellular level]
3. Key event: Increase, Reactive oxygen species [cellular level]
4. Adverse outcome: Increase, Oxidative Stress [molecular level]

Causal links:
- Succinate dehydrogenase, inhibited leads to Decrease, Coupling of oxidative phosphorylation (adjacent, evidence high, quantitative understanding high)
- Decrease, Coupling of oxidative phosphorylation leads to Increase, Reactive oxygen species (adjacent, evidence high, quantitative understanding high)
- Increase, Reactive oxygen species leads to Increase, Oxidative Stress (adjacent, evidence high, quantitative understanding high)

Prototypical stressors: Boscalid (CAS 188425-85-6); Bixafen (CAS 581809-46-3); Sedaxane (CAS 874967-67-6)

Taxa (evidence): Vertebrates
Life stages: All life stages
Sex: Mixed

Background:
Succinate dehydrogenase (SDH) is a key enzyme of mitochondria, organelles that play a crucial role in the production of energy, the metabolic and calcium homeostasis, the control of apoptosis, and the production of reactive oxygen species. SDH is involved in two interconnected metabolic processes for energy production : 1) cellular respiration, where it allows the transfer of electrons to ubiquinone as complex II of the mitochondrial respiratory chain, and 2) the Krebs cycle, where it catalyzes the oxidation of succinate to fumarate.
Numerous studies show that a complete genetic inactivation of SDH caused by a first constitutional mutation associated with a second somatic mutation, leads to cancerous pathologies in young adults, including particularly aggressive forms of cancer such as paragangliomas (neuroendocrine tumors of the head and neck, thorax, abdomen and pelvis), pheochromocytomas (tumors of the adrenal medulla), renal cancers and gastrointestinal stromal tumors. The cellular and molecular mechanisms related to the genetic inactivation of SDH have been well described in neuroendocrine tumors, where it induces an oxidative stress (OS), a pseudohypoxia phenotype, a metabolic, epigenetic and transcriptional remodeling, and alterations in tumor cell migration and invasion capacities, in connection with the accumulation of succinate, the substrate of SDH.
The succinate dehydrogenase inhibitors (SDHi) are fungicides used to control the proliferation of pathogenic fungi in cereal, fruit and vegetable crops, with a mode of action based on blocking the activity of SDH. The analysis of literature data shows that the impact of SDHi on health remains largely unexplored to date, despite a growing number of studies reporting toxic effects in non-target organisms. This is supported by our recent work highlighting 1) the high degree of conservation of the SDH catalytic site (i.e. the SDHi binding site) during the evolution and 2) the ability of SDHi to inhibit SDH in the mitochondria of non-target species, including humans (PMID: 31697708). These observations show that SDHi are not specific to fungal SDH and that their use may present a risk to human health, particularly in the context of chronic exposure through the diet.
Our hypothesis is that, if SDHi fungicides are able to alter SDH activity in humans, the consequences of SDHi exposure on cellular and mitochondrial functions may resemble those observed in SDH-mutated tumors and SDH-deficient cells. We assume that the development of an AOP deciphering the different steps leading to OS following a genetically-SDH inactivation could help to propose the exploration of relevant key events and adverse effects upon chronic exposure to SDHi fungicides.

Development strategy:
The development strategy for this AOP is based on the multitude of mechanisms of action that can be brought into play by the inhibition of SDH, a key enzyme in mitochondrial metabolism (Krebs cycle and respiratory chain); this inhibition may be genetic in origin, but it may also be chemical, due to the existence of man-made molecules that inhibit its catalytic cycle (in particular those targeting moulds); the initial consequences of inhibition include oxidative stress or an accumulation of succinate.The development strategy for this AOP is part of the development of an AON with three independent AOPs.

Overall assessment:
The biological plausibility of KERs is defined by the OECD as the « understanding of the fundamental biological processes involved and whether they are consistent with the causal relationship being proposed in the AOP ». The biological plausibility is strong due to the presence of overwhelming evidence present in different studies. SDH genetic inhibition leads for example to altered function of the mitochondrial respiratory chain, which is strongly linked to the production of ROS.
The essentiality of KEs refers to « experimental data for whether or not downstream KEs or the AO are prevented or modified if an upstream event is blocked ». The essentiality of KEs is strong: most works converge to imply SDH inactivation with an altered function of the MRC and ROS production. A strong inhibition of SDH will lead therefore to decreased OS defenses and therefore OS.
Finally, the empirical support of KERs, is often « based on toxicological data derived by one or more reference chemicals where dose–response and temporal concordance for the KE pair can be assessed ». The overall assessment of the empirical support of our KERs is strong.

Domain of applicability:
The biological applicability domain of the putative AOP concerned males and females (humans and other organisms which can develop tumors)

Essentiality of the key events:
KEY EVENT | LEVEL OF ESSENTIALITY | EVIDENCE
KE 1446: Decrease, coupling of oxidative phosphorylation | The activity of SDH helps fuel the respiratory chain and thus contributes to the functioning of complex 5 or ATP synthetase, allowing the synthesis of ATP. Inhibition of SDH significantly affects oxidative phosphorylation. | Strong
KE 1115: Increase, Reactive oxygen species | Oxidative stress is linked to an increase in the production of reactive oxygen species and/or a reduction in anti-oxidant defences. An increase in the level of reactive oxygen species is associated with a higher risk of oxidative stress or DNA mutations (hence cancers). | Strong
AO 1392: Increase, Oxidative Stress | An increase in oxidative stress (caused by an increase in the levels of reactive oxygen species) is associated with a higher risk of mutations and hence of cancer. | Strong

Weight of evidence:
KER 3233: SDH, inhibited leads to Decrease, Coupling of OXPHOS
Several studies have found that the inhibition of succinate dehydrogenase (SDH), also known as Complex II of the electron transport chain, can significantly affect oxidative phosphorylation (OXPHOS) coupling through several interconnected processes. Here are the main pathways:
1) Disruption of the Electron Transport Chain (ETC)
SDH is a key enzyme in the tricarboxylic acid (TCA) cycle and the ETC. It catalyzes the oxidation of succinate to fumarate, with the simultaneous reduction of ubiquinone (Q) to ubiquinol (QH2) in the inner mitochondrial membrane. Inhibition of SDH disrupts this process, leading to:
- Decreased Electron Flow: With SDH inhibited, electrons from succinate cannot enter the ETC. This reduces the overall electron flow through the ETC.
- Reduced Ubiquinol Pool: Ubiquinol is a critical electron donor for Complex III (cytochrome bc1 complex). A decrease in its production limits the electron transfer from Complex III to Complex IV (cytochrome c oxidase).
2) Lower Proton Gradient
The ETC functions to pump protons from the mitochondrial matrix to the intermembrane space, creating a proton gradient (proton motive force). This gradient is essential for ATP synthesis by ATP synthase (Complex V). Inhibition of SDH (even if no electron is transferred by SDH impacts this process:
- Decreased Proton Pumping: Reduced electron flow through the ETC results in decreased activity of Complexes III and IV, both of which are involved in proton pumping. This diminishes the proton gradient.
3) Reduced ATP Synthesis
The proton gradient generated by the ETC is used by ATP synthase to produce ATP. A reduced proton gradient due to inhibited SDH directly impacts ATP production: with a diminished proton motive force, ATP synthase has less energy to convert ADP and inorganic phosphate (Pi) into ATP, leading to decreased ATP synthesis.
In summary, the inhibition of SDH links to the decrease of OXPHOS coupling through a series of cascading effects that begin with disrupted electron flow in the ETC. This leads to a reduced proton gradient and a decreased ATP synthesis. Each of these processes contributes to the overall decrease in the efficiency and coupling of oxidative phosphorylation.
KER 3495: Decrease, Coupling of OXPHOS leads to Increase, ROS
The inhibition of SDH leads to an impaired electron flow through the ETC. When electron flow is impeded, electrons can accumulate and leak from the ETC, particularly at Complexes I and III. These leaked electrons can react with oxygen to form superoxide, a type of reactive oxygen species.
KER 2009: Increase, ROS leads to Increase, Oxidative Stress.
The inhibition of SDH leads to an impaired electron flow through the ETC, then to a potential electron leekage which leads to the formation of superoxide, a type of reactive oxygen species (ROS). Increased production of ROS can overwhelm anti-oxidant defences, leading to oxidative stress. Indeed, oxidative stress is characterized by the excessive production of reactive oxygen species (ROS) such as superoxide (O2•−), hydrogen peroxide (H2O2), and hydroxyl radicals (•OH). These highly reactive molecules can damage cellular macromolecules, including DNA, proteins, and lipids.

Known modulating factors:
Modulating Factor (MF) | Influence or Outcome | KER(s) involved
| |

Potential applications:
The AOP begins with an 'SDH inhibition' MIE and could therefore be used to test any molecule likely to directly inhibit succinate dehydrogenase.
Its simple structure could also be used for any molecule likely to cause oxidative stress (i.e. at the level of KEs).

References:
To be included